Module: Cobalamin biosynthesis, aerobic, uroporphyrinogen III => precorrin 2 => cobyrinate a,c-diamide
KEGG module M00925
Class: Pathway modules > Metabolism of cofactors and vitamins > Cofactor and vitamin metabolism

[Reaction steps]
Step 1: Uroporphyrinogen III => Precorrin 2. 2 S-Adenosyl-L-methionine + Uroporphyrinogen III <=> 2 S-Adenosyl-L-homocysteine + Precorrin 2 (R03194, EC 2.1.1.107); catalysed by uroporphyrin-III C-methyltransferase (cobA, K02303), uroporphyrinogen III methyltransferase / synthase (cobA-hemD, K13542). Genes: Arabidopsis UPM1.
Step 2: Precorrin 2 => Precorrin 3A. S-Adenosyl-L-methionine + Precorrin 2 <=> S-Adenosyl-L-homocysteine + Precorrin 3A + H+ (R03948, EC 2.1.1.130); catalysed by precorrin-2/cobalt-factor-2 C20-methyltransferase (cobI-cbiL, K03394), precorrin-2 C20-methyltransferase / precorrin-3B C17-methyltransferase (cobIJ, K13540).
Step 3: Precorrin 3A => Precorrin 3B. Precorrin 3A + Oxygen + NADH + H+ <=> Precorrin 3B + NAD+ + H2O (R05217, EC 1.14.13.83); catalysed by precorrin-3B synthase (cobG, K02229).
Step 4: Precorrin 3B => Precorrin 4. S-Adenosyl-L-methionine + Precorrin 3B <=> S-Adenosyl-L-homocysteine + Precorrin 4 (R05180, EC 2.1.1.131); catalysed by precorrin-3B C17-methyltransferase / cobalt-factor III methyltransferase (cobJ, cbiH, K05934), precorrin-2 C20-methyltransferase / precorrin-3B C17-methyltransferase (cobIJ, K13540), cobalt-precorrin 5A hydrolase / cobalt-factor III methyltransferase / precorrin-3B C17-methyltransferase (cbiGH-cobJ, K13541).
Step 5: Precorrin 4 => Precorrin 5. S-Adenosyl-L-methionine + Precorrin 4 <=> S-Adenosyl-L-homocysteine + Precorrin 5 (R05181, EC 2.1.1.133); catalysed by precorrin-4/cobalt-precorrin-4 C11-methyltransferase (cobM, cbiF, K05936).
Step 6: Precorrin 5 => Precorrin 6X. Precorrin 6X + Acetate + S-Adenosyl-L-homocysteine <=> Precorrin 5 + S-Adenosyl-L-methionine + H2O (R05219, EC 2.1.1.152); catalysed by precorrin-6A synthase (cobF, K02228).
Step 7: Precorrin 6X => Precorrin 6Y. Precorrin 6Y + NADP+ <=> Precorrin 6X + NADPH + H+ (R05150, EC 1.3.1.54); catalysed by precorrin-6A/cobalt-precorrin-6A reductase (cobK-cbiJ, K05895).
Step 8: Precorrin 6Y => Precorrin 8X. 2 S-Adenosyl-L-methionine + Precorrin 6Y <=> 2 S-Adenosyl-L-homocysteine + Precorrin 8X + CO2 (R05149, EC 2.1.1.132); catalysed by precorrin-6B C5,15-methyltransferase / cobalt-precorrin-6B C5,C15-methyltransferase (cobL-cbiET, K00595).
Step 9: Precorrin 8X => Hydrogenobyrinate. Precorrin 8X <=> Hydrogenobyrinate (R05177, EC 5.4.99.61); catalysed by precorrin-8X/cobalt-precorrin-8 methylmutase (cobH-cbiC, K06042).
Step 10: Hydrogenobyrinate => Hydrogenobyrinate a,c diamide. Hydrogenobyrinate + 2 L-Glutamine + 2 ATP + 2 H2O <=> Hydrogenobyrinate a,c diamide + 2 Orthophosphate + 2 L-Glutamate + 2 ADP (R05224, EC 6.3.5.9); catalysed by cobyrinic acid a,c-diamide synthase (cobB-cbiA, K02224).
Step 11: Hydrogenobyrinate a,c diamide => Cob(II)yrinate a,c diamide. Hydrogenobyrinate a,c diamide + Cobalt ion + ATP + H2O <=> Cob(II)yrinate a,c diamide + Orthophosphate + ADP + H+ (R05227, EC 6.6.1.2); catalysed by cobaltochelatase CobN (cobN, K02230), cobaltochelatase CobS (cobS, K09882), cobaltochelatase CobT (cobT, K09883).

[Required orthologs, block by block]
Step 1: uroporphyrin-III C-methyltransferase (cobA, K02303) or uroporphyrinogen III methyltransferase / synthase (cobA-hemD, K13542)
Step 2: precorrin-2/cobalt-factor-2 C20-methyltransferase (cobI-cbiL, K03394) or precorrin-2 C20-methyltransferase / precorrin-3B C17-methyltransferase (cobIJ, K13540)
Step 3: precorrin-3B synthase (cobG, K02229)
Step 4: precorrin-3B C17-methyltransferase / cobalt-factor III methyltransferase (cobJ, cbiH, K05934) or precorrin-2 C20-methyltransferase / precorrin-3B C17-methyltransferase (cobIJ, K13540) or cobalt-precorrin 5A hydrolase / cobalt-factor III methyltransferase / precorrin-3B C17-methyltransferase (cbiGH-cobJ, K13541)
Step 5: precorrin-4/cobalt-precorrin-4 C11-methyltransferase (cobM, cbiF, K05936)
Step 6: precorrin-6A synthase (cobF, K02228)
Step 7: precorrin-6A/cobalt-precorrin-6A reductase (cobK-cbiJ, K05895)
Step 8: precorrin-6B C5,15-methyltransferase / cobalt-precorrin-6B C5,C15-methyltransferase (cobL-cbiET, K00595)
Step 9: precorrin-8X/cobalt-precorrin-8 methylmutase (cobH-cbiC, K06042)
Step 10: cobyrinic acid a,c-diamide synthase (cobB-cbiA, K02224)
Step 11: complex of cobaltochelatase CobN (cobN, K02230) + cobaltochelatase CobS (cobS, K09882) + cobaltochelatase CobT (cobT, K09883)

[Logical definition]
(K02303,K13542) (K03394,K13540) K02229 (K05934,K13540,K13541) K05936 K02228 K05895 K00595 K06042 K02224 K02230+K09882+K09883

[Pathways]
Porphyrin metabolism (map00860)
Metabolic pathways (map01100)
Biosynthesis of cofactors (map01240)

[References]
Deery E et al. An enzyme-trap approach allows isolation of intermediates in cobalamin biosynthesis. Nat Chem Biol 8:933-40 (2012) doi:10.1038/nchembio.1086
Warren MJ et al. The biosynthesis of adenosylcobalamin (vitamin B12). Nat Prod Rep 19:390-412 (2002) doi:10.1039/b108967f
Bryant DA et al. Biosynthesis of the modified tetrapyrroles-the pigments of life. J Biol Chem 295:6888-6925 (2020) doi:10.1074/jbc.REV120.006194
